Pathway: L-isoleucine biosynthesis
Organism: Streptococcus thermophilus (strain ATCC BAA-250 / LMG 18311)

Class: Amino-acid biosynthesis

Sub-pathway: L-isoleucine from 2-oxobutanoate
Step 2 of 4: Ketol-acid reductoisomerase (NADP(+)), gene ilvC (stu1871), UniProt Q5M2F2, EC 1.1.1.86
  (2R)-2,3-dihydroxy-3-methylbutanoate + NADP(+) = (2S)-2-acetolactate + NADPH + H(+) [RHEA:22068]
  (2R,3R)-2,3-dihydroxy-3-methylpentanoate + NADP(+) = (S)-2-ethyl-2-hydroxy-3-oxobutanoate + NADPH + H(+) [RHEA:13493]
  Cofactors: Mg(2+)
  Function: Involved in the biosynthesis of branched-chain amino acids (BCAA). Catalyzes an alkyl-migration followed by a ketol-acid reduction of (S)-2-acetolactate (S2AL) to yield (R)-2,3-dihydroxy-isovalerate. In the isomerase reaction, S2AL is rearranged via a Mg-dependent methyl migration to produce 3-hydroxy-3-methyl-2-ketobutyrate (HMKB). In the reductase reaction, this 2-ketoacid undergoes a metal-dependent reduction by NADPH to yield (R)-2,3-dihydroxy-isovalerate.
  Evidence for the pathway: by sequence model
Step 3 of 4: Dihydroxy-acid dehydratase, gene ilvD (stu1604), UniProt Q5M334, EC 4.2.1.9
  (2R)-2,3-dihydroxy-3-methylbutanoate => 3-methyl-2-oxobutanoate + H2O [RHEA:24809]
  (2R,3R)-2,3-dihydroxy-3-methylpentanoate => (S)-3-methyl-2-oxopentanoate + H2O [RHEA:27694]
  Cofactors: [2Fe-2S] cluster, Mg(2+)
  Function: Functions in the biosynthesis of branched-chain amino acids. Catalyzes the dehydration of (2R,3R)-2,3-dihydroxy-3-methylpentanoate (2,3-dihydroxy-3-methylvalerate) into 2-oxo-3-methylpentanoate (2-oxo-3-methylvalerate) and of (2R)-2,3-dihydroxy-3-methylbutanoate (2,3-dihydroxyisovalerate) into 2-oxo-3-methylbutanoate (2-oxoisovalerate), the penultimate precursor to L-isoleucine and L-valine, respectively.
  Evidence for the pathway: by sequence model
